Calcium channel, voltage-dependent, P/Q type, Cav2.1 alpha 1A subunit (gene CACNA1A, UniProt A5ACB9, BMDBP02698)

Organism: Bos taurus
Type: enzyme
General function: Involved in high voltage-gated calcium channel activity

Associated metabolites:
Calcium